MNXR157712: Galactolipid galactosyltransferase(18:1(9Z)/16:1(9Z))

Reaction: Digalactosyldiacylglycerol (1-(9Z)-octadecenoyl,2-(9Z)-hexadecenoyl, 18:1(9Z)/16:1(9Z)) (MNXM146384) + 1,2-Diacyl-sn-glycerol (dihexadec-9-enoyl, n-C16:1) (MNXM3774) = 1,2-Diacyl-3-beta-D-galactosyl-sn-glycerol (n-C16 1) (MNXM146469) + Monogalactosyldiacylglycerol (1-(9Z)-octadecenoyl,2-(9Z)-hexadecenoyl, 18:1(9Z)/16:1(9Z)) (MNXM147159)
Not balanced or not checked.
Compounds:
- Digalactosyldiacylglycerol (1-(9Z)-octadecenoyl,2-(9Z)-hexadecenoyl, 18:1(9Z)/16:1(9Z)) (MNXM146384; biggM:dgdg1819Z1619Z)
- 1,2-Diacyl-sn-glycerol (dihexadec-9-enoyl, n-C16:1) (MNXM3774; biggM:12dgr161), C35H64O5, charge 0, SMILES CCCCCCC=CCCCCCCCC(=O)OCC(CO)OC(=O)CCCCCCCC=CCCCCCC
- 1,2-Diacyl-3-beta-D-galactosyl-sn-glycerol (n-C16 1) (MNXM146469; biggM:mgdg161)
- Monogalactosyldiacylglycerol (1-(9Z)-octadecenoyl,2-(9Z)-hexadecenoyl, 18:1(9Z)/16:1(9Z)) (MNXM147159; biggM:mgdg1819Z1619Z)

The same reaction in each source database:
- BiGG GGGT_OLE_HDE_4_h (Galactolipid galactosyltransferase(18:1(9Z)/16:1(9Z))): Digalactosyldiacylglycerol (1-(9Z)-octadecenoyl,2-(9Z)-hexadecenoyl, 18:1(9Z)/16:1(9Z)) + 1,2-Diacyl-sn-glycerol (dihexadec-9-enoyl, n-C16:1) = Monogalactosyldiacylglycerol (1-(9Z)-octadecenoyl,2-(9Z)-hexadecenoyl, 18:1(9Z)/16:1(9Z)) + 1,2-Diacyl-3-beta-D-galactosyl-sn-glycerol (n-C16 1)
